L-phenylalanine biosynthesis I

Organisms with evidence: Arabidopsis thaliana, Salinispora tropica, Escherichia coli str. K-12 substr. MG1655, Bacillus subtilis, Pseudomonas aeruginosa PAO1, Cucumis melo, Rattus norvegicus, Saccharomyces cerevisiae, Petunia x hybrida
Source: MetaCyc

Identifier: PHESYN
Pathway class: L-phenylalanine Biosynthesis
Part of: superpathway of aromatic amino acid biosynthesis; superpathway of L-phenylalanine biosynthesis
Linked pathways: prephenate -> L-tyrosine biosynthesis I
Expected taxonomic range: Archaea; Fungi; Bacteria
Key reactions: prephenate dehydratase

Reaction steps:
1. chorismate <=> prephenate (EC 5.4.99.5; CHORISMATEMUT-RXN)
   enzyme: chorismate mutase [Arabidopsis thaliana], encoded by AtCM2 (At5g10870); located in cytosol
   enzyme: chorismate mutase [Salinispora tropica], encoded by Strop_3818 (A4XBF0)
   enzyme: chorismate mutase, gene not recorded (protein AroH); inhibited by prephenate
   enzyme: chorismate mutase [Escherichia coli], encoded by tyrA (b2600); inhibited by L-tyrosine, prephenate; located in cytosol
   enzyme: chorismate mutase [Arabidopsis thaliana], encoded by AtCM1 (At3g29200); activated by L-tryptophan (allosteric); inhibited by L-phenylalanine (allosteric), L-tyrosine (allosteric); located in chloroplast
   enzyme: chorismate mutase [Arabidopsis thaliana], encoded by CM3 (At1g69370); activated by L-tryptophan (allosteric); inhibited by L-tyrosine (allosteric), L-phenylalanine (allosteric); located in chloroplast
   enzyme: chorismate mutase [Escherichia coli], encoded by pheA (b2599); inhibited by (S)-2-hydroxyglutarate, prephenate (competitive), citrate (competitive), L-phenylalanine (allosteric), 2,4,6-trinitrobenzene sulfonate; located in cytosol
   enzyme: chorismate mutase [Bacillus subtilis], encoded by aroA
   enzyme: chorismate mutase [Bacillus subtilis], encoded by aroH; located in cytosol
2. H+ + prephenate <=> 3-phenyl-2-oxopropanoate + H2O + CO2 (EC 4.2.1.51; PREPHENATEDEHYDRAT-RXN)
   enzyme: prephenate dehydratase [Escherichia coli], encoded by pheA (b2599); inhibited by cis-aconitate (competitive), chorismate, α-oxo-1-carboxy-5,6-dihydrothiopyranpropanoate S-oxide (competitive), 5,5'-dithio-bis-2-nitrobenzoate, N-ethylmaleimide, tetranitromethane, trans-aconitate (competitive), L-phenylalanine (allosteric), α-oxo-1-carboxy-4-tetrahydrothiopyranpropanoate S-oxide (competitive); located in cytosol
   enzyme: prephenate dehydratase, gene not recorded (protein PheA); activated by L-methionine (allosteric), L-leucine (allosteric); inhibited by L-phenylalanine (competitive), L-tryptophan (competitive)
   enzyme: prephenate dehydratase [Pseudomonas aeruginosa], encoded by pheC (PA3475)
   enzyme: prephenate dehydratase [Bacillus subtilis], encoded by pheA
3. 3-phenyl-2-oxopropanoate + L-glutamate <=> L-phenylalanine + 2-oxoglutarate (EC 2.6.1.1, 2.6.1.57, 2.6.1.27; RXN-10814)
   enzyme: glutamate:phenylalanine aminotransferase [Cucumis melo], encoded by ArAT1 (D7F4K3)
   enzyme: phenylalanine transaminase [Escherichia coli], encoded by ilvE (b3770); located in cytosol
   enzyme: phenylalanine transaminase [Escherichia coli], encoded by aspC (b0928); cofactors: pyridoxal 5'-phosphate; inhibited by maleate (competitive), 2-methylaspartate (allosteric); located in cytosol
   enzyme: L-phenylalanine:2-oxoglutarate aminotransferase [Arabidopsis thaliana], encoded by TAA1 (At1g70560); located in cytoplasm
   enzyme: L-phenylalanine aminotransferase [Rattus norvegicus], encoded by Got2 (P00507)
   enzyme: L-phenylalanine:2-oxoglutarate aminotransferase [Saccharomyces cerevisiae], encoded by ARO8 (YGL202W); cofactors: pyridoxal 5'-phosphate
   enzyme: glutamate:phenylpyruvate aminotransferase, gene not recorded (protein aromatic amino acid transaminase)
   enzyme: phenylalanine aminotransferase [Escherichia coli], encoded by tyrB (b4054); cofactors: pyridoxal 5'-phosphate; inhibited by 3-methyl-2-oxobutanoate, L-tyrosine, L-leucine; located in cytosol
   enzyme: phenylalanine transaminase [Petunia x hybrida], encoded by PPY-AT
   enzyme: phenylalanine transaminase [Bacillus subtilis], encoded by hisC, aroJ

Genes (19): AtCM2, Strop_3818, tyrA, AtCM1, CM3, pheA, aroA, aroH, pheC, ArAT1, ilvE, aspC, TAA1, Got2, ARO8, tyrB, PPY-AT, hisC, aroJ
